Reaction: CDP-3,6-dideoxy-D-glucose <-> CDP-3,6-dideoxy-D-mannose (SABIO-RK)
Pathways: Amino sugar and nucleotide sugar metabolism; Biosynthesis of nucleotide sugars; Metabolic pathways; O-Antigen nucleotide sugar biosynthesis; Starch and sucrose metabolism
KEGG Reaction: R04266